# (-)-threo-iso(homo)2-citrate hydro-lyase
KEGG reaction R10393

## Equation
cis-(Homo)2-aconitate + H2O <=> (-)-threo-Iso(homo)2-citrate

## Compounds
  H2O (C00001, H2O)
  (-)-threo-Iso(homo)2-citrate (C16597, C8H12O7)
  cis-(Homo)2-aconitate (C20581, C8H10O6)

## Substrate-product pairs
  (-)-threo-Iso(homo)2-citrate / cis-(Homo)2-aconitate (RC00618)

## Pathways
  Methane metabolism (map00680)
  Metabolic pathways (map01100)
  Microbial metabolism in diverse environments (map01120)
  2-Oxocarboxylic acid metabolism (map01210)

## Modules
  2-Oxocarboxylic acid chain extension, 2-oxoglutarate => 2-oxoadipate => 2-oxopimelate => 2-oxosuberate (M00608)

## Enzymes
  methanogen homoaconitase (EC 4.2.1.114)

## Orthologs
  methanogen homoaconitase large subunit (aksD, K16792)
  methanogen homoaconitase small subunit (aksE, K16793)

## Comment
  the second step of two-step reaction (see R10391, R10392+R10393)

## Cross-references
  RHEA: 68419

## References
  Howell DM et al. Identification of enzymes homologous to isocitrate dehydrogenase that are involved in coenzyme B and leucine biosynthesis in methanoarchaea. J Bacteriol 182:5013-6 (2000) PMID:10940051
